Benzoate degradation in Acinetobacter baumannii ATCC 19606 = CIP 70.34 = JCM 6841
Subsystem of Curated model of A. baumannii ATCC 19606 (BioModels MODEL2406250008), a genome-scale metabolic model of Acinetobacter baumannii ATCC 19606 = CIP 70.34 = JCM 6841. It holds 14 reactions and 38 genes.

reaction | equation | compartment | EC | gene rule | PMID
4-hydroxybenzoate,NADPH:oxygen oxidoreductase (3-hydroxylating) | NADPH + Oxygen + H+ + 4-Hydroxybenzoate -> H2O + NADP+ + 3,4-Dihydroxybenzoate | cytoplasm | 1.14.13.2, 1.14.13.33 | PROKKA_03709 | -
Protocatechuate:oxygen 3,4-oxidoreductase (decyclizing) | Oxygen + 3,4-Dihydroxybenzoate -> 3-Carboxy-cis,cis-muconate + H+ | cytoplasm | 1.13.11.3 | PROKKA_02747 and PROKKA_02748 | -
2-Carboxy-2,5-dihydro-5-oxofuran-2-acetate lyase (decyclizing) | 2-Carboxy-2,5-dihydro-5-oxofuran-2-acetate <-> 3-Carboxy-cis,cis-muconate | cytoplasm | 5.5.1.2 | PROKKA_02743 | -
(S)-3-Hydroxybutanoyl-CoA:NADP+ oxidoreductase | (S)-3-Hydroxybutanoyl-CoA + NADP+ <-> Acetoacetyl-CoA + NADPH + H+ | cytoplasm | 1.1.1.157 | PROKKA_03726 or PROKKA_03673 | -
(S)-3-hydroxybutanoyl-CoA hydro-lyase | (S)-3-Hydroxybutanoyl-CoA <-> Crotonoyl-CoA + H2O | cytoplasm | 4.2.1.17 | PROKKA_00996 or PROKKA_00568 or PROKKA_03338 or PROKKA_03672 or PROKKA_03728 or PROKKA_03089 or PROKKA_01638 or PROKKA_02023 or PROKKA_03742 or PROKKA_03721 or PROKKA_03671 or PROKKA_00204 or PROKKA_00821 or PROKKA_00997 | -
4-Carboxymuconolactone carboxy-lyase | 2-Carboxy-2,5-dihydro-5-oxofuran-2-acetate -> CO2 + 2-Oxo-2,3-dihydrofuran-5-acetate | cytoplasm | 4.1.1.44 | PROKKA_02746 and PROKKA_02217 and PROKKA_03705 | -
4-carboxymethylbut-3-en-4-olide enol-lactonohydrolase | H2O + 2-Oxo-2,3-dihydrofuran-5-acetate <-> 3-Oxoadipate | cytoplasm | 3.1.1.24 | PROKKA_02744 and PROKKA_02781 | -
Succinyl-CoA:3-oxoadipate CoA-transferase | Succinyl-CoA + 3-Oxoadipate <-> Succinate + 3-Oxoadipyl-CoA | cytoplasm | 2.8.3.6 | PROKKA_03731 and PROKKA_02783 and PROKKA_02740 and PROKKA_02741 and PROKKA_02784 and PROKKA_03732 | -
(S)-5-oxo-2,5-dihydrofuran-2-acetate delta3-delat2-isomerase | (S)-5-Oxo-2,5-dihydrofuran-2-acetate <-> 2-Oxo-2,3-dihydrofuran-5-acetate | cytoplasm | 5.3.3.4 | PROKKA_02786 | -
Benzoate + NADH + H+ + Oxygen REVERSIBLE_RXN_SIGN (1R,6S)-1,6-Dihydroxycyclohexa-2,4-diene-1-carboxylate + NAD+ Benzoate + NADH + H+ + Oxygen | NADH + Oxygen + H+ + Benzoate -> NAD+ + (1R,6S)-1,6-Dihydroxycyclohexa-2,4-diene-1-carboxylate | cytoplasm | 1.14.12.10 | PROKKA_03468 and PROKKA_03467 and PROKKA_03469 | -
(1R,6S)-1,6-dihydroxycyclohexa-2,4-diene-1-carboxylate:NAD+ oxidoreductase (decarboxylating) | NAD+ + (1R,6S)-1,6-Dihydroxycyclohexa-2,4-diene-1-carboxylate <-> NADH + CO2 + H+ + Catechol | cytoplasm | 1.3.1.25 | PROKKA_03466 | -
Catechol:oxygen 1,2-oxidoreductase(decyclizing) | Oxygen + Catechol -> cis,cis-Muconate + 2 H+ | cytoplasm | 1.13.11.1 | PROKKA_02785 | -
2,5-Dihydro-5-oxofuran-2-acetate lyase (decyclizing) | cis,cis-Muconate <-> (S)-5-Oxo-2,5-dihydrofuran-2-acetate | cytoplasm | 5.5.1.1 | PROKKA_02787 | -
Benzoate + NADPH + H+ + Oxygen REVERSIBLE_RXN_SIGN (1R,6S)-1,6-Dihydroxycyclohexa-2,4-diene-1-carboxylate + NADP+ Benzoate + NADPH + H+ + Oxygen | NADPH + Oxygen + H+ + Benzoate -> NADP+ + (1R,6S)-1,6-Dihydroxycyclohexa-2,4-diene-1-carboxylate | cytoplasm | 1.14.12.10 | PROKKA_03468 and PROKKA_03467 and PROKKA_03469 | -

Genes: PROKKA_03466, PROKKA_02785, PROKKA_03709, PROKKA_02747, PROKKA_02748, PROKKA_03726, PROKKA_03673, PROKKA_03731, PROKKA_02783, PROKKA_02740, PROKKA_02741, PROKKA_02784, PROKKA_03732, PROKKA_02744, PROKKA_02781, PROKKA_00996, PROKKA_00568, PROKKA_03338, PROKKA_03672, PROKKA_03728, PROKKA_03089, PROKKA_01638, PROKKA_02023, PROKKA_03742, PROKKA_03721, PROKKA_03671, PROKKA_00204, PROKKA_00821, PROKKA_00997, PROKKA_02743, PROKKA_02746, PROKKA_02217, PROKKA_03705, PROKKA_03468, PROKKA_03467, PROKKA_03469, PROKKA_02787, PROKKA_02786